Caption: Role of glycosphingolipids in Aspergillus biology and pathogenesis. The filamentous fungus Aspergillus is ubiquitously dispersed in the environment, and the asexual sporulation produces airborne conidia. The inhalation of Aspergillus conidia (1) by a severely immunocompromised host leads to germination and extensive hyphal growth in the lungs (2), which can culminate in disseminated infection through the bloodstream. In growing conidia (1), PhCer and Δ8-9-Me-Cer are produced in the endoplasmic reticulum (ER) and transported to the Golgi apparatus for synthesis of GSLs, such as GalCer, GlcCer, and IPC. The inhibition of steps of this pathway, by gene deletion or antifungal drugs, prevents germination or leads to loss of viability. In the absence of inhibition, IPC, GlcCer, and GalCer can be directed to the active sites of the plasma membrane, playing a role in polarized growth and contributing to fungal invasion (2). The asterisk indicates that after synthesis, IPC can achieve further complexity through the addition of glucosamine, mannose, and galactofuranose residues before being anchored in the plasma membrane.
Paper: Biological Roles Played by Sphingolipids in Dimorphic and Filamentous Fungi. Caroline Mota Fernandes, et al. mBio. 2018 May-Jun;9(3):e00642-18. PMC5954224, F2
Pathway figure: Role of glycosphingolipids in Aspergillus biology and pathogenesis
